Tetrahydrofolate interconversion in Schizosaccharomyces pombe (strain 972 / ATCC 24843) (Fission yeast)

Class: One-carbon metabolism

Member: Probable serine hydroxymethyltransferase, cytosolic, gene SPAC24C9.12c, UniProt O13972, EC 2.1.2.1
  (6R)-5,10-methylene-5,6,7,8-tetrahydrofolate + glycine + H2O = (6S)-5,6,7,8-tetrahydrofolate + L-serine [RHEA:15481]
  Cofactors: pyridoxal 5'-phosphate
  Location: Cytoplasm
Member: C-1-tetrahydrofolate synthase, cytoplasmic, gene SPBC839.16, UniProt Q8WZJ7, EC 1.5.1.5, 3.5.4.9, 6.3.4.3
  (6R)-5,10-methylene-5,6,7,8-tetrahydrofolate + NADP(+) = (6R)-5,10-methenyltetrahydrofolate + NADPH [RHEA:22812]
  (6R)-5,10-methenyltetrahydrofolate + H2O = (6R)-10-formyltetrahydrofolate + H(+) [RHEA:23700]
  (6S)-5,6,7,8-tetrahydrofolate + formate + ATP = (6R)-10-formyltetrahydrofolate + ADP + phosphate [RHEA:20221]
  Location: Cytoplasm
Member: C-1-tetrahydrofolate synthase, mitochondrial, gene ade9, UniProt O43007, EC 1.5.1.5, 3.5.4.9, 6.3.4.3
  (6R)-5,10-methylene-5,6,7,8-tetrahydrofolate + NADP(+) = (6R)-5,10-methenyltetrahydrofolate + NADPH [RHEA:22812]
  (6R)-5,10-methenyltetrahydrofolate + H2O = (6R)-10-formyltetrahydrofolate + H(+) [RHEA:23700]
  (6S)-5,6,7,8-tetrahydrofolate + formate + ATP = (6R)-10-formyltetrahydrofolate + ADP + phosphate [RHEA:20221]
  Location: Mitochondrion
Member: Methylenetetrahydrofolate reductase 2, gene met11, UniProt O74927, EC 1.5.1.53
  (6S)-5-methyl-5,6,7,8-tetrahydrofolate + NADP(+) = (6R)-5,10-methylene-5,6,7,8-tetrahydrofolate + NADPH + H(+) [RHEA:19817]
  Cofactors: FAD
  Function: Major methylenetetrahydrofolate reductase required to generate the methyl groups necessary for methionine synthetase to convert homocysteine to methionine. Performs 15 to 20 percent of the total methylenetetrahydrofolate reductase activity of the cells.
Member: Methylenetetrahydrofolate reductase 1, gene met9, UniProt Q10258, EC 1.5.1.20
  (6S)-5-methyl-5,6,7,8-tetrahydrofolate + NADP(+) = (6R)-5,10-methylene-5,6,7,8-tetrahydrofolate + NADPH + H(+) [RHEA:19817] PMID:12112238
  (6S)-5-methyl-5,6,7,8-tetrahydrofolate + NAD(+) = (6R)-5,10-methylene-5,6,7,8-tetrahydrofolate + NADH + H(+) [RHEA:19821] PMID:12112238
  Cofactors: FAD
  Function: Major methylenetetrahydrofolate reductase required to generate the methyl groups necessary for methionine synthetase to convert homocysteine to methionine. Performs 80 to 85 percent of the total methylenetetrahydrofolate reductase activity of the cells.
Member: Methylenetetrahydrofolate dehydrogenase [NAD(+)], gene mtd1, UniProt Q9P786, EC 1.5.1.15
  (6R)-5,10-methylene-5,6,7,8-tetrahydrofolate + NAD(+) = (6R)-5,10-methenyltetrahydrofolate + NADH [RHEA:22892]
  Location: Cytoplasm. Nucleus
  Function: Catalyzes oxidation of cytoplasmic one-carbon units for purine biosynthesis.
Member: Serine hydroxymethyltransferase, mitochondrial, gene shm2, UniProt Q10104, EC 2.1.2.1
  (6R)-5,10-methylene-5,6,7,8-tetrahydrofolate + glycine + H2O = (6S)-5,6,7,8-tetrahydrofolate + L-serine [RHEA:15481]
  Cofactors: pyridoxal 5'-phosphate
  Location: Mitochondrion
  Function: Interconversion of serine and glycine.
